# Rab proteins geranylgeranyltransferase component A
KEGG ortholog K23460
Symbol: CHM, CHML

Diseases
Choroideremia (H01116)

Functional classification
KEGG Orthology (KO) > Brite Hierarchies > Protein families: metabolism > Prenyltransferases
KEGG Orthology (KO) > Brite Hierarchies > Protein families: genetic information processing > Membrane trafficking
Prenyltransferases > Protein prenylation > Rab geranylgeranyltransferase
Membrane trafficking > Exocytosis > Small GTPases and associated proteins > Rab associated proteins
Membrane trafficking > Endosome - Lysosome transport > Rab GTPases and associated proteins > Rab associated proteins

Genes in model organisms
Homo sapiens (human): CHM, CHML
Mus musculus (house mouse): Chm, Chml
Drosophila melanogaster (fruit fly): Rep
Caenorhabditis elegans (nematode): rep-1
Saccharomyces cerevisiae (budding yeast): MRS6
Arabidopsis thaliana (thale cress): REP
Rattus norvegicus (rat): Chm, Chml
Danio rerio (zebrafish): chm
Schizosaccharomyces pombe (fission yeast): mrs6
Oryza sativa japonica (Japanese rice): 4326267

References
van Bokhoven H et al. Cloning and characterization of the human choroideremia gene. Hum Mol Genet 3:1041-6 (1994) PMID:7981670
Cremers FP et al. An autosomal homologue of the choroideremia gene colocalizes with the Usher syndrome type II locus on the distal part of chromosome 1q. Hum Mol Genet 1:71-5 (1992) PMID:1301160
